Organism: Helicobacter pylori (strain P12)

Member: Elongation factor P, gene efp (HPP12_0174), UniProt B6JPS3
  Location: Cytoplasm
  Function: Involved in peptide bond synthesis. Stimulates efficient translation and peptide-bond synthesis on native or reconstituted 70S ribosomes in vitro. Probably functions indirectly by altering the affinity of the ribosome for aminoacyl-tRNA, thus increasing their reactivity as acceptors for peptidyl transferase.
  Evidence for the pathway: by sequence model

Pathway: polypeptide chain elongation (protein biosynthesis) in Helicobacter pylori (strain P12).
